Ligand: Itga5+Itgb1
Organism: Mus musculus

Receptors in cell-cell communication lists:
L1cam (Neural cell adhesion molecule L1): listed by Baccin 2020; membrane ligand; curators' verdict: correct; PMID 16988024